iLF82_1304: Glycerophospholipid Metabolism (part 2 of 2)
Organism: Escherichia coli LF82
246 reactions and 24 genes.

124. 2-acyl-glycerophospho-ethanolamine acyltransferase (n-C18:1)
   2-Acyl-sn-glycero-3-phosphoethanolamine (n-C18:1) + ATP + Octadecenoate (n-C18:1) => AMP + Phosphatidylethanolamine (dioctadec-11-enoyl, n-C18:1) + Diphosphate  (cytosol)
   Genes: aas [LF82_0005]

125. 2-acyl-glycerophospho-glycerol acyltransferase (n-C18:1)
   2-Acyl-sn-glycero-3-phosphoglycerol (n-C18:1) + ATP + Octadecenoate (n-C18:1) => AMP + Phosphatidylglycerol (dioctadec-11-enoyl, n-C18:1) + Diphosphate  (cytosol)
   Genes: aas [LF82_0005]

126. Aldose reductase (acetol)
   Acetol cytosol + H+ + NADH => (R)-Propane-1,2-diol + NAD+  (cytosol)
   Genes: gldA [LF82_0835]

127. Glycerophosphodiester phosphodiesterase (Glycerophosphocholine), EC 3.1.4.46, 3.1.4.2
   Sn-Glycero-3-phosphocholine + H2O => Choline + Glycerol 3-phosphate + H+  (cytosol)
   Genes: ugpQ [LF82_2363]

128. Glycerophosphodiester phosphodiesterase (Glycerophosphocholine), EC 3.1.4.46, 3.1.4.2
   Sn-Glycero-3-phosphocholine + H2O => Choline + Glycerol 3-phosphate + H+  (periplasm)
   Genes: glpQ [LF82_0871]

129. Glycerophosphodiester phosphodiesterase (Glycerophosphoserine), EC 3.1.4.46
   Glycerophosphoserine + H2O => Glycerol 3-phosphate + H+ + L-Serine  (cytosol)
   Genes: ugpQ [LF82_2363]

130. Glycerophosphodiester phosphodiesterase (Glycerophosphoserine), EC 3.1.4.46
   Glycerophosphoserine + H2O => Glycerol 3-phosphate + H+ + L-Serine  (periplasm)
   Genes: glpQ [LF82_0871]

131. Glycerophosphodiester phosphodiesterase (Glycerophosphoinositol), EC 3.1.4.44
   Sn-Glycero-3-phospho-1-inositol + H2O => Glycerol 3-phosphate + H+ + Myo-Inositol  (cytosol)
   Genes: ugpQ [LF82_2363]

132. Glycerophosphodiester phosphodiesterase (Glycerophosphoinositol), EC 3.1.4.44
   Sn-Glycero-3-phospho-1-inositol + H2O => Glycerol 3-phosphate + H+ + Myo-Inositol  (periplasm)
   Genes: glpQ [LF82_0871]

133. Lysophospholipase L2 (2-acylglycerophosphotidate, n-C12:0), EC 3.1.1.5
   2-dodecanoyl-sn-glycerol 3-phosphate + H2O => Dodecanoate (n-C12:0) + Glycerol 3-phosphate + 2 H+  (cytosol)
   Genes: pldB [LF82_1670]

134. Lysophospholipase L2 (2-acylglycerophosphotidate, n-C14:0), EC 3.1.1.5
   2-tetradecanoyl-sn-glycerol 3-phosphate + H2O => Glycerol 3-phosphate + 2 H+ + Tetradecanoate (n-C14:0)  (cytosol)
   Genes: pldB [LF82_1670]

135. Lysophospholipase L2 (2-acylglycerophosphotidate, n-C14:1), EC 3.1.1.5
   2-tetradec-7-enoyl-sn-glycerol 3-phosphate + H2O => Glycerol 3-phosphate + 2 H+ + Tetradecenoate (n-C14:1)  (cytosol)
   Genes: pldB [LF82_1670]

136. Lysophospholipase L2 (2-acylglycerophosphotidate, n-C16:0), EC 3.1.1.5
   2-hexadecanoyl-sn-glycerol 3-phosphate + H2O => Glycerol 3-phosphate + 2 H+ + Hexadecanoate (n-C16:0)  (cytosol)
   Genes: pldB [LF82_1670]

137. Lysophospholipase L2 (2-acylglycerophosphotidate, n-C16:1)
   2-hexadec-9-enoyl-sn-glycerol 3-phosphate + H2O => Glycerol 3-phosphate + 2 H+ + Hexadecenoate (n-C16:1)  (cytosol)
   Genes: pldB [LF82_1670]

138. Lysophospholipase L2 (2-acylglycerophosphotidate, n-C18:0), EC 3.1.1.5
   2-octadecanoyl-sn-glycerol 3-phosphate + H2O => Glycerol 3-phosphate + 2 H+ + Octadecanoate (n-C18:0)  (cytosol)
   Genes: pldB [LF82_1670]

139. Lysophospholipase L2 (2-acylglycerophosphotidate, n-C18:1)
   2-octadec-11-enoyl-sn-glycerol 3-phosphate + H2O => Glycerol 3-phosphate + 2 H+ + Octadecenoate (n-C18:1)  (cytosol)
   Genes: pldB [LF82_1670]

140. Lysophospholipase L2 (2-acylglycerophosphoethanolamine, n-C16:0), EC 3.1.1.5
   2-Acyl-sn-glycero-3-phosphoethanolamine (n-C16:0) + H2O => Sn-Glycero-3-phosphoethanolamine + H+ + Hexadecanoate (n-C16:0)  (cytosol)
   Genes: pldB [LF82_1670]

141. Lysophospholipase L2 (2-acylglycerophosphoethanolamine, n-C16:1)
   2-Acyl-sn-glycero-3-phosphoethanolamine (n-C16:1) + H2O => Sn-Glycero-3-phosphoethanolamine + H+ + Hexadecenoate (n-C16:1)  (cytosol)
   Genes: pldB [LF82_1670]

142. Lysophospholipase L2 (2-acylglycerophosphoethanolamine, n-C18:0), EC 3.1.1.5
   2-Acyl-sn-glycero-3-phosphoethanolamine (n-C18:0) + H2O => Sn-Glycero-3-phosphoethanolamine + H+ + Octadecanoate (n-C18:0)  (cytosol)
   Genes: pldB [LF82_1670]

143. Lysophospholipase L2 (2-acylglycerophosphoethanolamine, n-C18:1)
   2-Acyl-sn-glycero-3-phosphoethanolamine (n-C18:1) + H2O => Sn-Glycero-3-phosphoethanolamine + H+ + Octadecenoate (n-C18:1)  (cytosol)
   Genes: pldB [LF82_1670]

144. Lysophospholipase L2 (2-acylglycerophosphoglycerol, n-C12:0)
   2-Acyl-sn-glycero-3-phosphoglycerol (n-C12:0) + H2O => Dodecanoate (n-C12:0) + Glycerophosphoglycerol + H+  (cytosol)
   Genes: pldB [LF82_1670]

145. Lysophospholipase L2 (2-acylglycerophosphoglycerol, n-C14:0)
   2-Acyl-sn-glycero-3-phosphoglycerol (n-C14:0) + H2O => Glycerophosphoglycerol + H+ + Tetradecanoate (n-C14:0)  (cytosol)
   Genes: pldB [LF82_1670]

146. Lysophospholipase L2 (2-acylglycerophosphoglycerol, n-C14:1)
   2-Acyl-sn-glycero-3-phosphoglycerol (n-C14:1) + H2O => Glycerophosphoglycerol + H+ + Tetradecenoate (n-C14:1)  (cytosol)
   Genes: pldB [LF82_1670]

147. Lysophospholipase L2 (2-acylglycerophosphoglycerol, n-C16:0)
   2-Acyl-sn-glycero-3-phosphoglycerol (n-C16:0) + H2O => Glycerophosphoglycerol + H+ + Hexadecanoate (n-C16:0)  (cytosol)
   Genes: pldB [LF82_1670]

148. Lysophospholipase L2 (2-acylglycerophosphoethanolamine, n-C12:0)
   2-Acyl-sn-glycero-3-phosphoethanolamine (n-C12:0) + H2O => Dodecanoate (n-C12:0) + Sn-Glycero-3-phosphoethanolamine + H+  (cytosol)
   Genes: pldB [LF82_1670]

149. Lysophospholipase L2 (2-acylglycerophosphoglycerol, n-C16:1)
   2-Acyl-sn-glycero-3-phosphoglycerol (n-C16:1) + H2O => Glycerophosphoglycerol + H+ + Hexadecenoate (n-C16:1)  (cytosol)
   Genes: pldB [LF82_1670]

150. Lysophospholipase L2 (2-acylglycerophosphoethanolamine, n-C14:0)
   2-Acyl-sn-glycero-3-phosphoethanolamine (n-C14:0) + H2O => Sn-Glycero-3-phosphoethanolamine + H+ + Tetradecanoate (n-C14:0)  (cytosol)
   Genes: pldB [LF82_1670]

151. Lysophospholipase L2 (2-acylglycerophosphoethanolamine, n-C14:1)
   2-Acyl-sn-glycero-3-phosphoethanolamine (n-C14:1) + H2O => Sn-Glycero-3-phosphoethanolamine + H+ + Tetradecenoate (n-C14:1)  (cytosol)
   Genes: pldB [LF82_1670]

152. Lysophospholipase L2 (2-acylglycerophosphoglycerol, n-C18:0)
   2-Acyl-sn-glycero-3-phosphoglycerol (n-C18:0) + H2O => Glycerophosphoglycerol + H+ + Octadecanoate (n-C18:0)  (cytosol)
   Genes: pldB [LF82_1670]

153. Lysophospholipase L2 (2-acylglycerophosphoglycerol, n-C18:1)
   2-Acyl-sn-glycero-3-phosphoglycerol (n-C18:1) + H2O => Glycerophosphoglycerol + H+ + Octadecenoate (n-C18:1)  (cytosol)
   Genes: pldB [LF82_1670]

154. Phosphatidylglycerol phosphate phosphatase (periplasm, n-C14:1)
   H2O + Phosphatidylglycerophosphate (ditetradec-7-enoyl, n-C14:1) => Phosphatidylglycerol (ditetradec-7-enoyl, n-C14:1) + Phosphate  (periplasm)
   Genes: pgpA [LF82_1633] or pgpB [LF82_1634]

155. Cardiolipin synthase (periplasmic, n-C14:1)
   2 Phosphatidylglycerol (ditetradec-7-enoyl, n-C14:1) <=> Cardiolipin (tetratetradec-7-enoyl, n-C14:1) + Glycerol  (periplasm)
   Genes: ybhO [LF82_2631] or cls [LF82_0322]

156. Cardiolipin hydrolase (periplasm, n-C14:1)
   Cardiolipin (tetratetradec-7-enoyl, n-C14:1) + H2O => H+ + 1,2-ditetradec-7-enoyl-sn-glycerol 3-phosphate + Phosphatidylglycerol (ditetradec-7-enoyl, n-C14:1)  (periplasm)

157. Phosphatidate phosphatase (periplasmic, n-C14:1)
   H2O + 1,2-ditetradec-7-enoyl-sn-glycerol 3-phosphate => 1,2-Diacyl-sn-glycerol (ditetradec-7-enoyl, n-C14:1) + Phosphate  (periplasm)
   Genes: pgpB [LF82_1634]

158. Phospholipase A1 (phosphatidate, n-C14:1) (periplasm), EC 3.1.1.32
   H2O + 1,2-ditetradec-7-enoyl-sn-glycerol 3-phosphate => 2-tetradec-7-enoyl-sn-glycerol 3-phosphate + Tetradecenoate (n-C14:1)  (periplasm)
   Genes: pldA [LF82_1669]

159. Phospholipase A2 (phosphatidate, n-C14:1) (periplasm), EC 3.1.1.4
   H2O + 1,2-ditetradec-7-enoyl-sn-glycerol 3-phosphate => 1-tetradec-7-enoyl-sn-glycerol 3-phosphate + H+ + Tetradecenoate (n-C14:1)  (periplasm)
   Genes: pldA [LF82_1669]

160. Lysophospholipase L1 (2-acylglycerophosphotidate, n-C14:1) (periplasm), EC 3.1.1.5
   1-tetradec-7-enoyl-sn-glycerol 3-phosphate + H2O => Glycerol 3-phosphate + H+ + Tetradecenoate (n-C14:1)  (periplasm)
   Genes: tesA [LF82_2242]

161. Phospholipase A2 (phosphatidylglycerol, n-C14:1) (periplasm)
   H2O + Phosphatidylglycerol (ditetradec-7-enoyl, n-C14:1) => 1-Acyl-sn-glycero-3-phosphoglycerol (n-C14:1) + H+ + Tetradecenoate (n-C14:1)  (periplasm)
   Genes: pldA [LF82_1669]

162. Lysophospholipase L1 (2-acylglycerophosphoglycerol, n-C14:1) (periplasm)
   1-Acyl-sn-glycero-3-phosphoglycerol (n-C14:1) + H2O => Glycerophosphoglycerol + H+ + Tetradecenoate (n-C14:1)  (periplasm)
   Genes: tesA [LF82_2242]

163. Glycerophosphodiester phosphodiesterase (Glycerophosphoglycerol), EC 3.1.4.46
   Glycerophosphoglycerol + H2O => Glycerol 3-phosphate + Glycerol + H+  (periplasm)
   Genes: glpQ [LF82_0871]

164. Cardiolipin synthase (periplasmic, n-C12:0)
   2 Phosphatidylglycerol (didodecanoyl, n-C12:0) <=> Cardiolipin (tetradodecanoyl, n-C12:0) + Glycerol  (periplasm)
   Genes: ybhO [LF82_2631] or cls [LF82_0322]

165. Cardiolipin hydrolase (periplasm, n-C12:0)
   Cardiolipin (tetradodecanoyl, n-C12:0) + H2O => H+ + 1,2-didodecanoyl-sn-glycerol 3-phosphate + Phosphatidylglycerol (didodecanoyl, n-C12:0)  (periplasm)

166. Phosphatidate phosphatase (periplasmic, n-C12:0)
   H2O + 1,2-didodecanoyl-sn-glycerol 3-phosphate => 1,2-Diacyl-sn-glycerol (didodecanoyl, n-C12:0) + Phosphate  (periplasm)
   Genes: pgpB [LF82_1634]

167. Phospholipase A1 (phosphatidate, n-C12:0) (periplasm), EC 3.1.1.32
   H2O + 1,2-didodecanoyl-sn-glycerol 3-phosphate => 2-dodecanoyl-sn-glycerol 3-phosphate + Dodecanoate (n-C12:0)  (periplasm)
   Genes: pldA [LF82_1669]

168. Phospholipase A2 (phosphatidate, n-C12:0) (periplasm), EC 3.1.1.4
   H2O + 1,2-didodecanoyl-sn-glycerol 3-phosphate => 1-dodecanoyl-sn-glycerol 3-phosphate + Dodecanoate (n-C12:0) + H+  (periplasm)
   Genes: pldA [LF82_1669]

169. Lysophospholipase L1 (2-acylglycerophosphotidate, n-C12:0) (periplasm), EC 3.1.1.5
   1-dodecanoyl-sn-glycerol 3-phosphate + H2O => Dodecanoate (n-C12:0) + Glycerol 3-phosphate + H+  (periplasm)
   Genes: tesA [LF82_2242]

170. Phospholipase A2 (phosphatidylglycerol, n-C12:0) (periplasm)
   H2O + Phosphatidylglycerol (didodecanoyl, n-C12:0) => 1-Acyl-sn-glycero-3-phosphoglycerol (n-C12:0) + Dodecanoate (n-C12:0) + H+  (periplasm)
   Genes: pldA [LF82_1669]

171. Lysophospholipase L1 (2-acylglycerophosphoglycerol, n-C12:0) (periplasm)
   1-Acyl-sn-glycero-3-phosphoglycerol (n-C12:0) + H2O => Dodecanoate (n-C12:0) + Glycerophosphoglycerol + H+  (periplasm)
   Genes: tesA [LF82_2242]

172. Phospholipase A1 (phosphatidylglycerol, n-C12:0) (periplasm)
   H2O + Phosphatidylglycerol (didodecanoyl, n-C12:0) => 2-Acyl-sn-glycero-3-phosphoglycerol (n-C12:0) + Dodecanoate (n-C12:0) + H+  (periplasm)
   Genes: pldA [LF82_1669]

173. Cardiolipin synthase (periplasmic, n-C14:0)
   2 Phosphatidylglycerol (ditetradecanoyl, n-C14:0) <=> Cardiolipin (tetratetradecanoyl, n-C14:0) + Glycerol  (periplasm)
   Genes: cls [LF82_0322] or ybhO [LF82_2631]

174. Cardiolipin hydrolase (periplasm, n-C14:0)
   Cardiolipin (tetratetradecanoyl, n-C14:0) + H2O => H+ + 1,2-ditetradecanoyl-sn-glycerol 3-phosphate + Phosphatidylglycerol (ditetradecanoyl, n-C14:0)  (periplasm)

175. Phosphatidate phosphatase (periplasmic, n-C14:0)
   H2O + 1,2-ditetradecanoyl-sn-glycerol 3-phosphate => 1,2-Diacyl-sn-glycerol (ditetradecanoyl, n-C14:0) + Phosphate  (periplasm)
   Genes: pgpB [LF82_1634]

176. Phospholipase A1 (phosphatidate, n-C14:0) (periplasm), EC 3.1.1.32
   H2O + 1,2-ditetradecanoyl-sn-glycerol 3-phosphate => 2-tetradecanoyl-sn-glycerol 3-phosphate + Tetradecanoate (n-C14:0)  (periplasm)
   Genes: pldA [LF82_1669]

177. Phospholipase A2 (phosphatidate, n-C14:0) (periplasm), EC 3.1.1.4
   H2O + 1,2-ditetradecanoyl-sn-glycerol 3-phosphate => 1-tetradecanoyl-sn-glycerol 3-phosphate + H+ + Tetradecanoate (n-C14:0)  (periplasm)
   Genes: pldA [LF82_1669]

178. Lysophospholipase L1 (2-acylglycerophosphotidate, n-C14:0) (periplasm), EC 3.1.1.5
   1-tetradecanoyl-sn-glycerol 3-phosphate + H2O => Glycerol 3-phosphate + H+ + Tetradecanoate (n-C14:0)  (periplasm)
   Genes: tesA [LF82_2242]

179. Phospholipase A2 (phosphatidylglycerol, n-C14:0) (periplasm)
   H2O + Phosphatidylglycerol (ditetradecanoyl, n-C14:0) => 1-Acyl-sn-glycero-3-phosphoglycerol (n-C14:0) + H+ + Tetradecanoate (n-C14:0)  (periplasm)
   Genes: pldA [LF82_1669]

180. Lysophospholipase L1 (2-acylglycerophosphoglycerol, n-C14:0) (periplasm)
   1-Acyl-sn-glycero-3-phosphoglycerol (n-C14:0) + H2O => Glycerophosphoglycerol + H+ + Tetradecanoate (n-C14:0)  (periplasm)
   Genes: tesA [LF82_2242]

181. Phospholipase A1 (phosphatidylglycerol, n-C14:0) (periplasm)
   H2O + Phosphatidylglycerol (ditetradecanoyl, n-C14:0) => 2-Acyl-sn-glycero-3-phosphoglycerol (n-C14:0) + H+ + Tetradecanoate (n-C14:0)  (periplasm)
   Genes: pldA [LF82_1669]

182. Cardiolipin synthase (periplasmic, n-C16:0)
   2 Phosphatidylglycerol (dihexadecanoyl, n-C16:0) <=> Cardiolipin (tetrahexadecanoyl, n-C16:0) + Glycerol  (periplasm)
   Genes: ybhO [LF82_2631] or cls [LF82_0322]

183. Cardiolipin hydrolase (periplasm, n-C16:0)
   Cardiolipin (tetrahexadecanoyl, n-C16:0) + H2O => H+ + 1,2-dihexadecanoyl-sn-glycerol 3-phosphate + Phosphatidylglycerol (dihexadecanoyl, n-C16:0)  (periplasm)

184. Phosphatidate phosphatase (periplasmic, n-C16:0), EC 3.1.3.4
   H2O + 1,2-dihexadecanoyl-sn-glycerol 3-phosphate => 1,2-Diacyl-sn-glycerol (dihexadecanoyl, n-C16:0) + Phosphate  (periplasm)
   Genes: pgpB [LF82_1634]

185. Phospholipase A1 (phosphatidate, n-C16:0) (periplasm), EC 3.1.1.32
   H2O + 1,2-dihexadecanoyl-sn-glycerol 3-phosphate => 2-hexadecanoyl-sn-glycerol 3-phosphate + Hexadecanoate (n-C16:0)  (periplasm)
   Genes: pldA [LF82_1669]

186. Phospholipase A2 (phosphatidate, n-C16:0) (periplasm), EC 3.1.1.4
   H2O + 1,2-dihexadecanoyl-sn-glycerol 3-phosphate => 1-hexadecanoyl-sn-glycerol 3-phosphate + H+ + Hexadecanoate (n-C16:0)  (periplasm)
   Genes: pldA [LF82_1669]

187. Lysophospholipase L1 (2-acylglycerophosphotidate, n-C16:0) (periplasm), EC 3.1.1.5
   1-hexadecanoyl-sn-glycerol 3-phosphate + H2O => Glycerol 3-phosphate + H+ + Hexadecanoate (n-C16:0)  (periplasm)
   Genes: tesA [LF82_2242]

188. Phospholipase A2 (phosphatidylglycerol, n-C16:0) (periplasm)
   H2O + Phosphatidylglycerol (dihexadecanoyl, n-C16:0) => 1-Acyl-sn-glycero-3-phosphoglycerol (n-C16:0) + H+ + Hexadecanoate (n-C16:0)  (periplasm)
   Genes: pldA [LF82_1669]

189. Lysophospholipase L1 (2-acylglycerophosphoglycerol, n-C16:0) (periplasm)
   1-Acyl-sn-glycero-3-phosphoglycerol (n-C16:0) + H2O => Glycerophosphoglycerol + H+ + Hexadecanoate (n-C16:0)  (periplasm)
   Genes: tesA [LF82_2242]

190. Phospholipase A1 (phosphatidylglycerol, n-C16:0) (periplasm)
   H2O + Phosphatidylglycerol (dihexadecanoyl, n-C16:0) => 2-Acyl-sn-glycero-3-phosphoglycerol (n-C16:0) + H+ + Hexadecanoate (n-C16:0)  (periplasm)
   Genes: pldA [LF82_1669]

191. Cardiolipin synthase (periplasmic, n-C16:1)
   2 Phosphatidylglycerol (dihexadec-9-enoyl, n-C16:1) <=> Cardiolipin (tetrahexadec-9-enoyl, n-C16:1) + Glycerol  (periplasm)
   Genes: cls [LF82_0322] or ybhO [LF82_2631]

192. Cardiolipin hydrolase (periplasm, n-C16:1)
   Cardiolipin (tetrahexadec-9-enoyl, n-C16:1) + H2O => H+ + 1,2-dihexadec-9-enoyl-sn-glycerol 3-phosphate + Phosphatidylglycerol (dihexadec-9-enoyl, n-C16:1)  (periplasm)

193. Phosphatidate phosphatase (periplasmic, n-C16:1)
   H2O + 1,2-dihexadec-9-enoyl-sn-glycerol 3-phosphate => 1,2-Diacyl-sn-glycerol (dihexadec-9-enoyl, n-C16:1) + Phosphate  (periplasm)
   Genes: pgpB [LF82_1634]

194. Phospholipase A1 (phosphatidate, n-C16:1) (periplasm)
   H2O + 1,2-dihexadec-9-enoyl-sn-glycerol 3-phosphate => 2-hexadec-9-enoyl-sn-glycerol 3-phosphate + Hexadecenoate (n-C16:1)  (periplasm)
   Genes: pldA [LF82_1669]

195. Phospholipase A2 (phosphatidate, n-C16:1) (periplasm)
   H2O + 1,2-dihexadec-9-enoyl-sn-glycerol 3-phosphate => 1-hexadec-9-enoyl-sn-glycerol 3-phosphate + H+ + Hexadecenoate (n-C16:1)  (periplasm)
   Genes: pldA [LF82_1669]

196. Lysophospholipase L1 (2-acylglycerophosphotidate, n-C16:1) (periplasm)
   1-hexadec-9-enoyl-sn-glycerol 3-phosphate + H2O => Glycerol 3-phosphate + H+ + Hexadecenoate (n-C16:1)  (periplasm)
   Genes: tesA [LF82_2242]

197. Phospholipase A2 (phosphatidylglycerol, n-C16:1) (periplasm)
   H2O + Phosphatidylglycerol (dihexadec-9-enoyl, n-C16:1) => 1-Acyl-sn-glycero-3-phosphoglycerol (n-C16:1) + H+ + Hexadecenoate (n-C16:1)  (periplasm)
   Genes: pldA [LF82_1669]

198. Lysophospholipase L1 (2-acylglycerophosphoglycerol, n-C16:1) (periplasm)
   1-Acyl-sn-glycero-3-phosphoglycerol (n-C16:1) + H2O => Glycerophosphoglycerol + H+ + Hexadecenoate (n-C16:1)  (periplasm)
   Genes: tesA [LF82_2242]

199. Phospholipase A1 (phosphatidylglycerol, n-C16:1) (periplasm)
   H2O + Phosphatidylglycerol (dihexadec-9-enoyl, n-C16:1) => 2-Acyl-sn-glycero-3-phosphoglycerol (n-C16:1) + H+ + Hexadecenoate (n-C16:1)  (periplasm)
   Genes: pldA [LF82_1669]

200. Cardiolipin synthase (periplasmic, n-C18:0)
   2 Phosphatidylglycerol (dioctadecanoyl, n-C18:0) <=> Cardiolipin (tetraoctadecanoyl, n-C18:0) + Glycerol  (periplasm)
   Genes: ybhO [LF82_2631] or cls [LF82_0322]

201. Cardiolipin hydrolase (periplasm, n-C18:0)
   Cardiolipin (tetraoctadecanoyl, n-C18:0) + H2O => H+ + 1,2-dioctadecanoyl-sn-glycerol 3-phosphate + Phosphatidylglycerol (dioctadecanoyl, n-C18:0)  (periplasm)

202. Phosphatidate phosphatase (periplasmic, n-C18:0)
   H2O + 1,2-dioctadecanoyl-sn-glycerol 3-phosphate => 1,2-Diacyl-sn-glycerol (dioctadecanoyl, n-C18:0) + Phosphate  (periplasm)
   Genes: pgpB [LF82_1634]

203. Phospholipase A1 (phosphatidate, n-C18:0) (periplasm), EC 3.1.1.32
   H2O + 1,2-dioctadecanoyl-sn-glycerol 3-phosphate => 2-octadecanoyl-sn-glycerol 3-phosphate + Octadecanoate (n-C18:0)  (periplasm)
   Genes: pldA [LF82_1669]

204. Phospholipase A2 (phosphatidate, n-C18:0) (periplasm), EC 3.1.1.4
   H2O + 1,2-dioctadecanoyl-sn-glycerol 3-phosphate => 1-octadecanoyl-sn-glycerol 3-phosphate + H+ + Octadecanoate (n-C18:0)  (periplasm)
   Genes: pldA [LF82_1669]

205. Lysophospholipase L1 (2-acylglycerophosphotidate, n-C18:0) (periplasm), EC 3.1.1.5
   1-octadecanoyl-sn-glycerol 3-phosphate + H2O => Glycerol 3-phosphate + H+ + Octadecanoate (n-C18:0)  (periplasm)
   Genes: tesA [LF82_2242]

206. Phospholipase A2 (phosphatidylglycerol, n-C18:0) (periplasm)
   H2O + Phosphatidylglycerol (dioctadecanoyl, n-C18:0) => 1-Acyl-sn-glycero-3-phosphoglycerol (n-C18:0) + H+ + Octadecanoate (n-C18:0)  (periplasm)
   Genes: pldA [LF82_1669]

207. Lysophospholipase L1 (2-acylglycerophosphoglycerol, n-C18:0) (periplasm)
   1-Acyl-sn-glycero-3-phosphoglycerol (n-C18:0) + H2O => Glycerophosphoglycerol + H+ + Octadecanoate (n-C18:0)  (periplasm)
   Genes: tesA [LF82_2242]

208. Phospholipase A1 (phosphatidylglycerol, n-C18:0) (periplasm)
   H2O + Phosphatidylglycerol (dioctadecanoyl, n-C18:0) => 2-Acyl-sn-glycero-3-phosphoglycerol (n-C18:0) + H+ + Octadecanoate (n-C18:0)  (periplasm)
   Genes: pldA [LF82_1669]

209. Cardiolipin synthase (periplasmic, n-C18:1)
   2 Phosphatidylglycerol (dioctadec-11-enoyl, n-C18:1) <=> Cardiolipin (tetraoctadec-11-enoyl, n-C18:1) + Glycerol  (periplasm)
   Genes: ybhO [LF82_2631] or cls [LF82_0322]

210. Cardiolipin hydrolase (periplasm, n-C18:1)
   Cardiolipin (tetraoctadec-11-enoyl, n-C18:1) + H2O => H+ + 1,2-dioctadec-11-enoyl-sn-glycerol 3-phosphate + Phosphatidylglycerol (dioctadec-11-enoyl, n-C18:1)  (periplasm)

211. Phosphatidate phosphatase (periplasmic, n-C18:1)
   H2O + 1,2-dioctadec-11-enoyl-sn-glycerol 3-phosphate => 1,2-Diacyl-sn-glycerol (dioctadec-11-enoyl, n-C18:1) + Phosphate  (periplasm)
   Genes: pgpB [LF82_1634]

212. Phospholipase A1 (phosphatidate, n-C18:1) (periplasm)
   H2O + 1,2-dioctadec-11-enoyl-sn-glycerol 3-phosphate => 2-octadec-11-enoyl-sn-glycerol 3-phosphate + Octadecenoate (n-C18:1)  (periplasm)
   Genes: pldA [LF82_1669]

213. Phospholipase A2 (phosphatidate, n-C18:1) (periplasm)
   H2O + 1,2-dioctadec-11-enoyl-sn-glycerol 3-phosphate => 1-octadec-11-enoyl-sn-glycerol 3-phosphate + H+ + Octadecenoate (n-C18:1)  (periplasm)
   Genes: pldA [LF82_1669]

214. Lysophospholipase L1 (2-acylglycerophosphotidate, n-C18:1) (periplasm)
   1-octadec-11-enoyl-sn-glycerol 3-phosphate + H2O => Glycerol 3-phosphate + H+ + Octadecenoate (n-C18:1)  (periplasm)
   Genes: tesA [LF82_2242]

215. Phospholipase A2 (phosphatidylglycerol, n-C18:1) (periplasm)
   H2O + Phosphatidylglycerol (dioctadec-11-enoyl, n-C18:1) => 1-Acyl-sn-glycero-3-phosphoglycerol (n-C18:1) + H+ + Octadecenoate (n-C18:1)  (periplasm)
   Genes: pldA [LF82_1669]

216. Lysophospholipase L1 (2-acylglycerophosphoglycerol, n-C18:1) (periplasm)
   1-Acyl-sn-glycero-3-phosphoglycerol (n-C18:1) + H2O => Glycerophosphoglycerol + H+ + Octadecenoate (n-C18:1)  (periplasm)
   Genes: tesA [LF82_2242]

217. Phospholipase A1 (phosphatidylglycerol, n-C18:1) (periplasm)
   H2O + Phosphatidylglycerol (dioctadec-11-enoyl, n-C18:1) => 2-Acyl-sn-glycero-3-phosphoglycerol (n-C18:1) + H+ + Octadecenoate (n-C18:1)  (periplasm)
   Genes: pldA [LF82_1669]

218. Phospholipase A1 (phosphatidylglycerol, n-C14:1) (periplasm)
   H2O + Phosphatidylglycerol (ditetradec-7-enoyl, n-C14:1) => 2-Acyl-sn-glycero-3-phosphoglycerol (n-C14:1) + H+ + Tetradecenoate (n-C14:1)  (periplasm)
   Genes: pldA [LF82_1669]

219. Phosphatidylglycerol phosphate phosphatase (periplasm, n-C16:0), EC 3.1.3.27
   H2O + Phosphatidylglycerophosphate (dihexadecanoyl, n-C16:0) => Phosphatidylglycerol (dihexadecanoyl, n-C16:0) + Phosphate  (periplasm)
   Genes: pgpA [LF82_1633] or pgpB [LF82_1634]

220. Phosphatidylglycerol phosphate phosphatase (periplasm, n-C16:1), EC 3.1.3.27
   H2O + Phosphatidylglycerophosphate (dihexadec-9-enoyl, n-C16:1) => Phosphatidylglycerol (dihexadec-9-enoyl, n-C16:1) + Phosphate  (periplasm)
   Genes: pgpA [LF82_1633] or pgpB [LF82_1634]

221. Phosphatidylglycerol phosphate phosphatase (periplasm, n-C18:0), EC 3.1.3.27
   H2O + Phosphatidylglycerophosphate (dioctadecanoyl, n-C18:0) => Phosphatidylglycerol (dioctadecanoyl, n-C18:0) + Phosphate  (periplasm)
   Genes: pgpA [LF82_1633] or pgpB [LF82_1634]

222. Phosphatidylglycerol phosphate phosphatase (periplasm, n-C18:1), EC 3.1.3.27
   H2O + Phosphatidylglycerophosphate (dioctadec-11-enoyl, n-C18:1) => Phosphatidylglycerol (dioctadec-11-enoyl, n-C18:1) + Phosphate  (periplasm)
   Genes: pgpA [LF82_1633] or pgpB [LF82_1634]

223. Phospholipase A2 (phosphatidylethanolamine, n-C18:0) (periplasm)
   H2O + Phosphatidylethanolamine (dioctadecanoyl, n-C18:0) => 1-Acyl-sn-glycero-3-phosphoethanolamine (n-C18:0) + H+ + Octadecanoate (n-C18:0)  (periplasm)
   Genes: pldA [LF82_1669]

224. Lysophospholipase L1 (2-acylglycerophosphoethanolamine, n-C18:0) (periplasm)
   1-Acyl-sn-glycero-3-phosphoethanolamine (n-C18:0) + H2O => Sn-Glycero-3-phosphoethanolamine + H+ + Octadecanoate (n-C18:0)  (periplasm)
   Genes: tesA [LF82_2242]

225. Glycerophosphodiester phosphodiesterase (Glycerophosphoethanolamine), EC 3.1.4.46, 3.1.4.2
   Sn-Glycero-3-phosphoethanolamine + H2O => Ethanolamine + Glycerol 3-phosphate + H+  (periplasm)
   Genes: glpQ [LF82_0871]

226. Phospholipase A2 (phosphatidylethanolamine, n-C18:1) (periplasm)
   H2O + Phosphatidylethanolamine (dioctadec-11-enoyl, n-C18:1) => 1-Acyl-sn-glycero-3-phosphoethanolamine (n-C18:1) + H+ + Octadecenoate (n-C18:1)  (periplasm)
   Genes: pldA [LF82_1669]

227. Lysophospholipase L1 (2-acylglycerophosphoethanolamine, n-C18:1) (periplasm)
   1-Acyl-sn-glycero-3-phosphoethanolamine (n-C18:1) + H2O => Sn-Glycero-3-phosphoethanolamine + H+ + Octadecenoate (n-C18:1)  (periplasm)
   Genes: tesA [LF82_2242]

228. Phospholipase A1 (phosphatidylethanolamine, n-C12:0) (periplasm)
   H2O + Phosphatidylethanolamine (didodecanoyl, n-C12:0) => 2-Acyl-sn-glycero-3-phosphoethanolamine (n-C12:0) + Dodecanoate (n-C12:0) + H+  (periplasm)
   Genes: pldA [LF82_1669]

229. Phospholipase A1 (phosphatidylethanolamine, n-C14:0) (periplasm)
   H2O + Phosphatidylethanolamine (ditetradecanoyl, n-C14:0) => 2-Acyl-sn-glycero-3-phosphoethanolamine (n-C14:0) + H+ + Tetradecanoate (n-C14:0)  (periplasm)
   Genes: pldA [LF82_1669]

230. Phospholipase A1 (phosphatidylethanolamine, n-C14:1) (periplasm)
   H2O + Phosphatidylethanolamine (ditetradec-7-enoyl, n-C14:1) => 2-Acyl-sn-glycero-3-phosphoethanolamine (n-C14:1) + H+ + Tetradecenoate (n-C14:1)  (periplasm)
   Genes: pldA [LF82_1669]

231. Phospholipase A1 (phosphatidylethanolamine, n-C16:0) (periplasm), EC 3.1.1.32
   H2O + Phosphatidylethanolamine (dihexadecanoyl, n-C16:0) => 2-Acyl-sn-glycero-3-phosphoethanolamine (n-C16:0) + H+ + Hexadecanoate (n-C16:0)  (periplasm)
   Genes: pldA [LF82_1669]

232. Phospholipase A1 (phosphatidylethanolamine, n-C16:1) (periplasm)
   H2O + Phosphatidylethanolamine (dihexadec-9enoyl, n-C16:1) => 2-Acyl-sn-glycero-3-phosphoethanolamine (n-C16:1) + H+ + Hexadecenoate (n-C16:1)  (periplasm)
   Genes: pldA [LF82_1669]

233. Phospholipase A1 (phosphatidylethanolamine, n-C18:0) (periplasm), EC 3.1.1.32
   H2O + Phosphatidylethanolamine (dioctadecanoyl, n-C18:0) => 2-Acyl-sn-glycero-3-phosphoethanolamine (n-C18:0) + H+ + Octadecanoate (n-C18:0)  (periplasm)
   Genes: pldA [LF82_1669]

234. Phospholipase A1 (phosphatidylethanolamine, n-C18:1) (periplasm)
   H2O + Phosphatidylethanolamine (dioctadec-11-enoyl, n-C18:1) => 2-Acyl-sn-glycero-3-phosphoethanolamine (n-C18:1) + H+ + Octadecenoate (n-C18:1)  (periplasm)
   Genes: pldA [LF82_1669]

235. Phospholipase A2 (phosphatidylethanolamine, n-C12:0) (periplasm)
   H2O + Phosphatidylethanolamine (didodecanoyl, n-C12:0) => 1-Acyl-sn-glycero-3-phosphoethanolamine (n-C12:0) + Dodecanoate (n-C12:0) + H+  (periplasm)
   Genes: pldA [LF82_1669]

236. Lysophospholipase L1 (2-acylglycerophosphoethanolamine, n-C12:0) (periplasm)
   1-Acyl-sn-glycero-3-phosphoethanolamine (n-C12:0) + H2O => Dodecanoate (n-C12:0) + Sn-Glycero-3-phosphoethanolamine + H+  (periplasm)
   Genes: tesA [LF82_2242]

237. Phospholipase A2 (phosphatidylethanolamine, n-C14:0) (periplasm)
   H2O + Phosphatidylethanolamine (ditetradecanoyl, n-C14:0) => 1-Acyl-sn-glycero-3-phosphoethanolamine (n-C14:0) + H+ + Tetradecanoate (n-C14:0)  (periplasm)
   Genes: pldA [LF82_1669]

238. Lysophospholipase L1 (2-acylglycerophosphoethanolamine, n-C14:0) (periplasm)
   1-Acyl-sn-glycero-3-phosphoethanolamine (n-C14:0) + H2O => Sn-Glycero-3-phosphoethanolamine + H+ + Tetradecanoate (n-C14:0)  (periplasm)
   Genes: tesA [LF82_2242]

239. Phospholipase A2 (phosphatidylethanolamine, n-C14:1) (periplasm)
   H2O + Phosphatidylethanolamine (ditetradec-7-enoyl, n-C14:1) => 1-Acyl-sn-glycero-3-phosphoethanolamine (n-C14:1) + H+ + Tetradecenoate (n-C14:1)  (periplasm)
   Genes: pldA [LF82_1669]

240. Lysophospholipase L1 (2-acylglycerophosphoethanolamine, n-C14:1) (periplasm)
   1-Acyl-sn-glycero-3-phosphoethanolamine (n-C14:1) + H2O => Sn-Glycero-3-phosphoethanolamine + H+ + Tetradecenoate (n-C14:1)  (periplasm)
   Genes: tesA [LF82_2242]

241. Phospholipase A2 (phosphatidylethanolamine, n-C16:0) (periplasm)
   H2O + Phosphatidylethanolamine (dihexadecanoyl, n-C16:0) => 1-Acyl-sn-glycero-3-phosphoethanolamine (n-C16:0) + H+ + Hexadecanoate (n-C16:0)  (periplasm)
   Genes: pldA [LF82_1669]

242. Lysophospholipase L1 (2-acylglycerophosphoethanolamine, n-C16:0) (periplasm)
   1-Acyl-sn-glycero-3-phosphoethanolamine (n-C16:0) + H2O => Sn-Glycero-3-phosphoethanolamine + H+ + Hexadecanoate (n-C16:0)  (periplasm)
   Genes: tesA [LF82_2242]

243. Phospholipase A2 (phosphatidylethanolamine, n-C16:1) (periplasm)
   H2O + Phosphatidylethanolamine (dihexadec-9enoyl, n-C16:1) => 1-Acyl-sn-glycero-3-phosphoethanolamine (n-C16:1) + H+ + Hexadecenoate (n-C16:1)  (periplasm)
   Genes: pldA [LF82_1669]

244. Lysophospholipase L1 (2-acylglycerophosphoethanolamine, n-C16:1) (periplasm)
   1-Acyl-sn-glycero-3-phosphoethanolamine (n-C16:1) + H2O => Sn-Glycero-3-phosphoethanolamine + H+ + Hexadecenoate (n-C16:1)  (periplasm)
   Genes: tesA [LF82_2242]

245. Phosphatidylglycerol phosphate phosphatase (periplasm, n-C14:0), EC 3.1.3.27
   H2O + Phosphatidylglycerophosphate (didodecanoyl, n-C12:0) => Phosphatidylglycerol (didodecanoyl, n-C12:0) + Phosphate  (periplasm)
   Genes: pgpA [LF82_1633] or pgpB [LF82_1634]

246. Phosphatidylglycerol phosphate phosphatase (periplasm, n-C14:0)
   H2O + Phosphatidylglycerophosphate (ditetradecanoyl, n-C14:0) => Phosphatidylglycerol (ditetradecanoyl, n-C14:0) + Phosphate  (periplasm)
   Genes: pgpA [LF82_1633] or pgpB [LF82_1634]